Pathway figure: Reprogramming E
Paper: Efficient trans-aconitic acid production using systematically metabolic engineered Escherichia coli. Leilei Guo, et al. Synth Syst Biotechnol. 2026 Mar;11(NA). PMC12492653, F1

Caption: Reprogramming E. coli W3110 (DE3) metabolism for efficient synthesis of TAA. Black arrows indicate the endogenous metabolic pathway. Light blue arrows and red forks indicate the engineered pathway. Plasmid pETDuet-adi1-tbrB was used for the biosynthesis and secretion of TAA. PTS, phosphotransferase system; ldhA, lactate dehydrogenase coding gene; poxB, pyruvate oxidase coding gene; pta, phosphate acetyltransferase coding gene; ackA, acetate kinase coding gene; pflB, pyruvate formate lyase coding gene; adhE, ethanol dehydrogenase coding gene; frdA, subunit A of fumarate reductase coding gene; gltA, citrate synthase coding gene from C. glutamicum ATCC 13032; pycP458S, mutant pyruvate carboxylase coding gene from C. glutamicum ATCC 13032; aceA, isocitrate lyase coding gene; adi1, aconitate isomerase coding gene from U. maydis MB215; tbrB, TAA transporter coding gene from B. thuringiensis CT-43
